An enzyme

Reaction:
  Catalyses the rearrangement of -S-S- bonds in proteins

This enzyme is protein disulfide-isomerase.
EC 5.3.4.1
Class: Isomerases > Intramolecular oxidoreductases > Transposing S-S bonds
Systematic name: protein disulfide-isomerase
Also called: S-S rearrangase

Comment:
  Needs reducing agents or partly reduced enzyme; the reaction depends on sulfhydryl-disulfide interchange.

Orthologs:
  protein disulfide-isomerase A4 (PDIA4, ERP72, K09582): human PDIA4
  thiol:disulfide interchange protein DsbC (dsbC, K03981): E. coli dsbC
  protein disulfide-isomerase A2 (PDIA2, K09581): human PDIA2
  protein disulfide-isomerase A5 (PDIA5, K09583): human PDIA5
  protein disulfide-isomerase (LQY1, K22520): Arabidopsis LQY1
  protein disulfide-isomerase (TMX3, TXNDC10, K09585): human TMX3
  protein disulfide-isomerase (PTAC5, K22519): Arabidopsis PTAC5
  thioredoxin domain-containing protein 5 (TXNDC5, ERP46, K13984): human TXNDC5
  protein disulfide-isomerase A3 (PDIA3, GRP58, K08056): human PDIA3
  protein disulfide-isomerase (CRELD, K24335): human CRELD1, CRELD2
  protein disulfide-isomerase (SCO2, K22521): Arabidopsis SCO2
  protein disulfide-isomerase A1 (PDIA1, P4HB, K09580): human P4HB; budding yeast PDI1, EUG1; Arabidopsis PDIL1-1, PDIL5-2, PDIL1-5, PDIL1-2, PDIL1-6, PDIL1-3, PDIL1-4
  protein disulfide-isomerase A6 (PDIA6, TXNDC7, K09584): human PDIA6; budding yeast MPD1; Arabidopsis PDIL2-2, PDIL2-3, UNE5
  protein disulfide-isomerase (EPS1, K13996): budding yeast EPS1

History:
  EC 5.3.4.1 created 1972

References:
  De Lorenzo F et al. Purification and properties of an enzyme from beef liver which catalyzes sulfhydryl-disulfide interchange in proteins. J Biol Chem 241:1562-7 (1966) PMID:5946614
  Fuchs S et al. Studies on the mechanism of the enzymic catalysis of disulfide interchange in proteins. J Biol Chem 242:398-402 (1967) PMID:6022836
